Mechanisms leading to transitory or sustained PD-1 expression in activated and exhausted T cells
PD-1 expression on tumor-specific T cells: Friend or foe for immunotherapy?. Sylvain Simon, et al. Oncoimmunology. 2018;7(1):e1364828. PMC5739549, Figure 1

Mechanisms leading to transitory or sustained PD-1 expression in activated and exhausted T cells. Left panel: Upon TCR-mediated stimulation, NFAT is dephosphorylated and translocated into the nucleus, where, upon association with AP-1 complex activated upon CD28 signaling, it drives effector gene and PD-1 expression. Right panel: In the context of chronic antigen stimulation, sustained TCR signaling leads to a continuous PD-1 expression. Upon PD-L1 ligation, induced by IFN-γ in the microenvironment, PD-1 pathway inhibits TCR and CD28 signaling, that decreases AP-1 activation. Once translocated into the nucleus, NFAT is mainly “partnerless” and drives exhaustion genes and a constant PD-1 expression, facilitated by a constitutively demethylated PDCD1 promoter.

Candidate Homo sapiens genes, from OCR of the figure and alias matching: APC, AR, HLA-P, CD28, TIGIT
